Pathway: Pigment biosynthesis
Organism: Sorghum bicolor (Sorghum) (Sorghum vulgare)

Class: Pigment biosynthesis

Member: Transcription factor Y1, gene y1, UniProt Q4G2I2
  Location: Nucleus
  Function: Transcription factor involved in regulating the biosynthetic pathway of flavan-4-ol-derived red phlobaphene and red-brown 3-deoxyanthocyanidin (3-DA) pigments (PubMed:25647576, PubMed:30911880, Ref.3, Ref.4). Regulates transcription of chalcone synthase, chalcone isomerase, dihydroflavonol reductase and flavonoid 3'-hydroxylase genes required for the phlobaphene and 3-DA biosynthesis (PubMed:16429259, PubMed:20083611). Transcription of these genes is activated in mesocotyls in response to ingress of non-pathogenic fungus C.heterostrophus (PubMed:20083611). Regulates the production of 3-DA phytoalexins (luteolinidin, 5-methoxyluteolinidin, apigeninidin and 7-methoxyapigeninidin) in mesocotyls in response to C.heterostrophus and corn leaf aphid (CLA) R.maidis (PubMed:20083611, PubMed:30911880, Ref.3). Involved in resistance against anthracnose leaf blight (ALB) caused by the pathogenic C.sublineolum fungus by inducing the production of 3-DA phytoalexins (PubMed:20083611, PubMed:25647576, PubMed:30911880). Confers resistance, also by inducing the production of 3-DA phytoalexins, against CLA R.maidis, which is an insect and a pest (PubMed:30911880).
  Evidence for the pathway: experimental (PMID:16429259, PMID:20083611, PMID:25647576, PMID:30911880)
